Curated chemical-gene interactions, Comparative Toxicogenomics Database
Organism: organism not stated

Interactions in context:
- Dithiothreitol inhibits the reaction [[NOS2 protein results in increased abundance of Nitric Oxide] inhibits the reaction [[TNF protein co-treated with the compound] results in increased activity of CASP3 protein]] (PMID 9706149)
- [NOS2 protein results in increased abundance of Nitric Oxide] inhibits the reaction [[TNF protein co-treated with the compound] results in increased activity of CASP3 protein] (PMID 9706149)
- the compound inhibits the reaction [Mimosine results in increased expression of CDKN1B mRNA] (PMID 10623466)
- the compound inhibits the reaction [1-(beta-naphthylmethyl)-6,7-dihydroxy-1,2,3,4-tetra-hydroisoquinoline results in increased expression of SOD2 mRNA] (PMID 15118344)
- the compound inhibits the reaction [TNF protein results in increased expression of SOD2 mRNA] (PMID 11675473)

Effects on cell and tissue processes:
- the compound inhibits the reaction [Glucocorticoids results in increased apoptotic process], in Thymus Gland (PMID 8694823)
- GPX4 protein inhibits the reaction [the compound results in increased apoptotic process], in Fibroblasts, Cell Line (PMID 10506188)
- [NOS2 protein results in increased abundance of Nitric Oxide] inhibits the reaction [[TNF protein co-treated with the compound] results in increased apoptotic process], in Hepatocytes, Cells, Cultured (PMID 9706149)
- [TNF protein co-treated with the compound] results in increased apoptotic process, in Hepatocytes, Cells, Cultured (PMID 9706149)

Compound: Dactinomycin (MeSH D003609)
